A KEGG ortholog group

[Pathways]
* Neutrophil extracellular trap formation (map04613)

[Functional classification]
* KEGG Orthology (KO) > Brite Hierarchies > Protein families: signaling and cellular processes > CD molecules
* KEGG Orthology (KO) > Brite Hierarchies > Protein families: signaling and cellular processes > Lectins
* CD molecules > Proteins
* Lectins > I-type lectins (Siglecs)

This ortholog is sialic acid binding Ig-like lectin 9.
KEGG ortholog K06740
Symbol: SIGLEC9, CD329

[Genes in model organisms]
* Homo sapiens (human): SIGLEC9

[References]
* Zhang JQ et al. Siglec-9, a novel sialic acid binding member of the immunoglobulin superfamily expressed broadly on human blood leukocytes. J Biol Chem 275:22121-6 (2000) doi:10.1074/jbc.M002788200
